MNXR205087: reaction in the MetaNetX namespace

Reaction: (9Z)-heptadecenoyl-CoA + sn-glycerol 3-phosphate = 1-(9Z-Heptadecenoyl)-Sn-Glycero-3-Phosphate (Ammonium Salt) + CoA
Mass and charge balanced.
Compounds:
- (9Z)-heptadecenoyl-CoA (MNXM1101929; chebi:74308), C38H62N7O17P3S, charge -4, SMILES CCCCCCC/C=C\CCCCCCCC(=O)SCCNC(=O)CCNC(=O)[C@H](O)C(C)(C)COP(=O)([O-])OP(=O)([O-])OC[C@H]1O[C@@H](N2C=NC3=C2N=CN=C3N)[C@H](O)[C@@H]1OP(=O)([O-])[O-]
- sn-glycerol 3-phosphate (MNXM66; chebi:57597), C3H7O6P, charge -2, SMILES O=P([O-])([O-])OC[C@H](O)CO
- 1-(9Z-Heptadecenoyl)-Sn-Glycero-3-Phosphate (Ammonium Salt) (MNXM1560507; vmhM:M00469), C20H37O7P, charge -2, SMILES CCCCCCCC=CCCCCCCCC(=O)OC[C@H](O)COP(=O)([O-])[O-]
- CoA (MNXM727276; chebi:57287), C21H32N7O16P3S, charge -4, SMILES CC(C)(COP(=O)([O-])OP(=O)([O-])OC[C@H]1O[C@@H](N2C=NC3=C2N=CN=C3N)[C@H](O)[C@@H]1OP(=O)([O-])[O-])[C@@H](O)C(=O)NCCC(=O)NCCS

The same reaction in each source database:
- VMH HMR_0498: Glycerol 3-phosphate + 9Z-Heptadecenoyl Coenzyme A => Coenzyme A + 1-(9Z-Heptadecenoyl)-Sn-Glycero-3-Phosphate (Ammonium Salt)
